# lactose,host glycan degradation locus of Bacteroides thetaiotaomicron (PUL0355)

Experimentally studied polysaccharide utilization locus (dbCAN-PUL).
Substrate: lactose,host glycan
Direction: degradation
Organism: Bacteroides thetaiotaomicron
Genome: AE015928.1, 3852033-3868605
Loci: BT_3043-BT_3049
Evidence: microarray
PMID: 16968696
CAZyme families: GH30_4|GH30,GH18
Paper: Functional genomic and metabolic studies of the adaptations of a prominent adult human gut symbiont, Bacteroides thetaiotaomicron, to the suckling period. 16968696, J Biol Chem. 2006 Nov 24;281(47):36269-79. doi: 10.1074/jbc.M606509200. Epub 2006 Sep 12.

The adult human gut microbiota is dominated by two divisions of Bacteria, the Bacteroidetes and the Firmicutes. Assembly of this community begins at birth through processes that remain largely undefined. In this report, we examine the adaptations of Bacteroides thetaiotaomicron, a prominent member of the adult distal intestinal microbiota, during the suckling and weaning periods. Germ-free NMRI mice were colonized at birth from their gnotobiotic mothers, who harbored this anaerobic Gram-negative saccharolytic bacterium. B. thetaiotaomicron was then harvested from the ceca of these hosts during the suckling period (postnatal day 17) and after weaning (postnatal day 30). Whole genome transcriptional profiles were obtained at these two time points using custom B. thetaiotaomicron GeneChips. Transcriptome-based in silico reconstructions of bacterial metabolism and gas chromatography-mass spectrometry and biochemical assays of carbohydrate utilization in vivo indicated that in the suckling gut B. thetaiotaomicron prefers host-derived polysaccharides, as well as mono- and oligosaccharides present in mother's milk. After weaning, B. thetaiotaomicron expands its metabolism to exploit abundant, plant-derived dietary polysaccharides. The bacterium's responses to postnatal alterations in its nutrient landscape involve expression of gene clusters encoding environmental sensors, outer membrane proteins involved in binding and import of glycans, and glycoside hydrolases. These expression changes are interpreted in light of a phylogenetic analysis that revealed unique expansions of related polysaccharide utilization loci in three human alimentary tract-associated Bacteroidetes, expansions that likely reflect the evolutionary adaptations of these species to different nutrient niches.

Genes in order:

BT_3043, 1-1587 (-): CAZyme, GH30_4 + GH30
BT_3044, 1839-2726 (-)
BT_3045, 2775-4757 (-)
BT_3046, 4797-7892 (-): transporter, TC 1.B.14.6.1
BT_3047, 7915-9216 (-)
BT_3048, 9571-12258 (-)
BT_3049, 12443-16573 (+): transcription factor, HTH_AraC,DBD-SUPERFAMILY + 0035607,DBD-SUPERFAMILY + 0035607
BT_3050, 16542-16573 (-): CAZyme, GH18